Virulence-related regulatory network of Pseudomonas syringae
Virulence-related regulatory network of Pseudomonas syringae. Jiadai Huang, et al. Comput Struct Biotechnol J. 2022;20:6259-6270. PMC9678800, F2

The T3SS regulatory network in KB (inhibitory conditions) in P. syringae. T3SS is inhibited in nutrient-rich media such as KB. RhpS is a histidine kinase. P-RhpR represses the transcription of hrpRS by binding the inverted repeats in the upstream regions. Other regulators, including CbrB2, EnvZ/OmpR, HrpV, and HrpT, also control this pathway under inhibitory conditions. CbrB2 and OmpR suppress the expression of hrpL, hrpK1, hrpZ1, and hrpA2. CbrB2 directly restrains hrpRS transcription. Lon acts as a negative regulator of T3SS by degrading HrpRS.
